Hypothetic assembly of a PKA microdomain beneath the NMJ
Alterations of cAMP-dependent signaling in dystrophic skeletal muscle. Rüdiger Rudolf, et al. Front Physiol. 2013;4:290. PMC3797997, F1

Schematic model of the hypothetic assembly of a PKA microdomain beneath the NMJ. Amongst other potential roles at the NMJ, PKA-RI is critical for proper lifetime regulation of AChR. At least a part of these regulatory processes appears to be linked to the endocytosis/recycling of AChR. From the endocytic compartment, AChRs may either return to the postsynaptic membrane (recycling) or be routed to a degradation pathway. To carry out its function, PKA-RI needs to be recruited to endocytic/recycling vesicles which transport AChR and those vesicles are to be tethered close to the postsynaptic membrane in order to receive local rises of cAMP levels. Anchoring of PKA-RI to these vesicles is mediated by rapsyn, while myo5a serves to restrain endocytic/recycling vesicles in the actin-rich cortex underneath the NMJ. First messengers triggering the relevant local rises in cAMP levels are still elusive and they might originate from motoneurons, sympathetic nervous system or other sites.
